BLZF1
Type: protein
Organism: Homo sapiens
Identifier: Q9H2G9
Protein name: Golgin-45

Curated causal relations that act on it:
- TNKS (Poly [ADP-ribose] polymerase tankyrase-1) destabilizes BLZF1 by ADP-ribosylation.
  Evidence (PMID 21478859; Homo sapiens, HEK-293 cell): Here, we identify RNF146, a RING-domain E3 ubiquitin ligase, as a positive regulator of Wnt signalling. RNF146 promotes Wnt signalling by mediating tankyrase-dependent degradation of axin. Mechanistically, RNF146 directly interacts with poly(ADP-ribose) through its WWE domain, and promotes degradation of PARsylated proteins. Using proteomics approaches, we have identified BLZF1 and CASC3 as further substrates targeted by tankyrase and RNF146 for degradation.
- TNKS2 (Poly [ADP-ribose] polymerase tankyrase-2) destabilizes BLZF1 by ADP-ribosylation.
  Evidence (PMID 21478859; Homo sapiens, HEK-293 cell): Here, we identify RNF146, a RING-domain E3 ubiquitin ligase, as a positive regulator of Wnt signalling. RNF146 promotes Wnt signalling by mediating tankyrase-dependent degradation of axin. Mechanistically, RNF146 directly interacts with poly(ADP-ribose) through its WWE domain, and promotes degradation of PARsylated proteins. Using proteomics approaches, we have identified BLZF1 and CASC3 as further substrates targeted by tankyrase and RNF146 for degradation.
- RNF146 (E3 ubiquitin-protein ligase RNF146) destabilizes BLZF1 by ubiquitination.
  Evidence (PMID 21478859; Homo sapiens, HEK-293 cell): Here, we identify RNF146, a RING-domain E3 ubiquitin ligase, as a positive regulator of Wnt signalling. RNF146 promotes Wnt signalling by mediating tankyrase-dependent degradation of axin. Mechanistically, RNF146 directly interacts with poly(ADP-ribose) through its WWE domain, and promotes degradation of PARsylated proteins. Using proteomics approaches, we have identified BLZF1 and CASC3 as further substrates targeted by tankyrase and RNF146 for degradation.